Relations of Homo sapiens PIAS1 in Comparative Toxicogenomics Database, through Pathway Commons
Pathway Commons computed the links between genes from records about chemicals. Many just mean that two genes share a chemical or a treatment in the cited papers.

PIAS1 changes the state of HDAC3; NR1I2; PML [PMID 22406621].
PIAS1 has its expression controlled by INS [PMID 28628672]; NOG [PMID 27188386].
PIAS1 has its state changed by ADIPOQ [PMID 15666801, 19081562]; AKR1C3 [PMID 15666801, 19010312, 20036328]; AQP7 [PMID 11972053, 32406909]; AQP9 [PMID 11972053, 19341753, 32406909]; AS3MT [PMID 28537708, 32406909]; BMP15 [PMID 15666801, 22366471]; BMP2 [PMID 15666801, 23313114]; CGA [PMID 15666801, 19501113, 20378682, 22451503]; CGB3 [PMID 8263139, 15666801, 18191855, 19368227, 20130263, 22429990 and 2 more]; CGB5 [PMID 8263139, 15666801, 18191855, 19368227, 20130263, 22429990 and 2 more]; CGB8 [PMID 8263139, 15666801, 18191855, 19368227, 20130263, 22429990 and 2 more]; COMT [PMID 15288375, 15666801]; CTSL [PMID 23968587, 32406909]; CYP19A1 [PMID 9435150, 15666801, 16024248, 16030167, 16054388, 16569475 and 4 more]; CYP1A1 [PMID 15666801, 31374317]; CYP2C19 [PMID 9714305, 15666801]; ESR1 [PMID 15666801, 16061840]; ESRRA [PMID 15666801, 20351196]; FGF8 [PMID 15666801]; FGF9 [PMID 15666801, 22798350]; FSHB [PMID 8263139, 15666801, 17028438, 18535249, 19081562, 19501113 and 12 more]; GDF9 [PMID 15666801, 22366471]; GSTO1 [PMID 16930657, 32406909]; HSD17B1 [PMID 15666801, 16054388, 18855374]; HSD17B12 [PMID 15666801, 16166196, 17280614, 17641292].
PIAS1 has its state changed by HSD17B2 [PMID 15666801, 16054388]; HSD17B4 [PMID 15666801, 16054388]; HSD17B7 [PMID 15666801, 16054388]; IGF1 [PMID 15666801, 17656051, 19081562, 21239528, 21315524, 22798350 and 2 more]; IGF2 [PMID 15666801, 24055520]; LHB [PMID 8263139, 15666801, 19394185, 23433069]; NAMPT [PMID 15666801, 23315983]; PNP [PMID 12928150, 19248796, 32406909]; PRL [PMID 2943108, 12650681, 15666801]; SLCO1B1 [PMID 16479312, 32406909]; SULT1E1 [PMID 15666801]; TGFB1 [PMID 15666801, 18635743]; TNF [PMID 15666801, 16030167].
PIAS1 is affected by (-)-epigallocatechin 3-gallate [PMID 22079256]; 17beta-estradiol [PMID 15666801]; 17beta-hydroxy-17-methylestra-4,9,11-trien-3-one [PMID 16751804]; 17beta-hydroxy-5alpha-androstan-3-one [PMID 29581250]; 2,3,7,8-tetrachlorodibenzodioxine [PMID 20106945]; 2-methylcholine [PMID 21179406]; 3-isobutyl-1-methyl-7H-xanthine [PMID 28628672]; 4,4'-sulfonyldiphenol [PMID 28628672]; Arsenic [PMID 16835338, 25304211]; FR900359 [PMID 37730182]; Vitamin E [PMID 19244175]; aflatoxin B1 [PMID 27153756]; aristolochic acid A [PMID 33212167]; arsenite(3-) [PMID 32406909]; benzo[a]pyrene [PMID 27901495, 30157460]; bilirubin IXalpha [PMID 20196124]; butanal [PMID 26079696]; cadmium atom [PMID 35301059]; caffeine [PMID 35688186]; calcitriol [PMID 21592394]; colforsin daropate hydrochloride [PMID 16751804]; coumarin [PMID 35688186]; crocidolite asbestos [PMID 17331233]; cyclosporin A [PMID 20106945, 25562108]; dexamethasone [PMID 28628672].
PIAS1 is affected by dorsomorphin [PMID 27188386]; formaldehyde [PMID 20655997]; hydrogen peroxide [PMID 18951874]; indometacin [PMID 28628672]; methylmercury chloride [PMID 28001369]; motexafin gadolinium [PMID 16357179]; oxybenzone [PMID 36581016]; paracetamol [PMID 21420995, 22230336, 29067470, 33387578]; potassium chromate [PMID 22079256]; rifampicin [PMID 26883953]; tert-butyl hydroperoxide [PMID 15336504]; testosterone [PMID 21592394]; theophylline [PMID 18951874]; trichostatin A [PMID 24935251, 26272509, 26883953, 27188386]; valproic acid [PMID 23179753, 26272509, 27188386, 28001369]; zinc acetate [PMID 16357179].
PIAS1 is in a complex with ESR1; G3BP1.